Relations of Homo sapiens BMS1P10 in Comparative Toxicogenomics Database, through Pathway Commons

BMS1P10 is affected by BKM120 [PMID 36139627]; ethylparaben [PMID 37690743]; sotorasib [PMID 36139627]; trametinib [PMID 36139627]; tris(2-butoxyethyl) phosphate [PMID 29024780].